MNXR115830: putrescine (diamine)-acetylating enzyme

Reaction: an aliphatic alpha,omega-diamine (MNXM10622) + acetyl-CoA (MNXM1104266) = Aliphatic-N-Acetyl-Diamines (MNXM166925) + CoA (MNXM727276)
Not balanced or not checked.
EC numbers: 2.3.1.57 (diamine N-acetyltransferase)

The same reaction in each source database:
- MetaCyc DIAMACTRANS-RXN: acetyl-CoA + an aliphatic alpha,omega-diamine => Aliphatic-N-Acetyl-Diamines + coenzyme A + H+
- ModelSEED rxn19472 (putrescine (diamine)-acetylating enzyme; DIAMACTRANS-RXN.c; acetyl-CoA:alkane-alpha,omega-diamine N-acetyltransferase; acetyl-coenzyme A-1,4-diaminobutane N-acetyltransferase; diamine N-acetyltransferase; diamine acetyltransferase; putrescine N-acetyltransferase; putrescine acetylase; putrescine acetyltransferase; spermidine N1-acetyltransferase; spermidine acetyltransferase; spermidine/spermine N1-acetyltransferase): Acetyl-CoA + Aliphatic-Alpha-Omega-Diamines = CoA + H+ + Aliphatic-N-Acetyl-Diamines
